ART3 (Homo sapiens): relations recorded in Comparative Toxicogenomics Database
Gene-to-gene relations here were derived automatically, often by joining two papers through a shared chemical. They need not mean that one gene acts on the other.

ART3 is affected by 17beta-estradiol [PMID 17404688, 20660070]; 2-palmitoylglycerol [PMID 37199045]; Arsenic [PMID 25304211]; CGP 52608 [PMID 28238834]; O-methyleugenol [PMID 32234424]; all-trans-retinoic acid [PMID 33167477]; benzo[a]pyrene [PMID 27901495]; cyclosporin A [PMID 20106945]; doxorubicin [PMID 29803840]; progesterone [PMID 17404688, 20660070]; sodium arsenite [PMID 29301061]; sodium dodecyl sulfate [PMID 31734321]; triclosan [PMID 30510588]; valproic acid [PMID 17963808, 25979313, 29154799].
ART3 is in a complex with RORA.